ARHGAP32 (Rho GTPase activating protein 32)
Signalling relations curated in SPIKE. Organism: Homo sapiens.

Upstream: MIR132 inhibits (-) ARHGAP32. Luciferase activity assay [Wayman 2008, PMID 18577589]
Interacts with: CDC42 (Y2H) [PMID 20936779]; ATXN1 (Y2H) [PMID 16713569]; GAB1 [PMID 12819203]; GRB2 (Y2H) [PMID 20936779]; SFN [PMID 15778465]